Regulon: Cpin_4810 regulon
Species: Pedobacter heparinus DSM 2366
Database: RegPrecise 3
Biological process: Metabolite transport
Regulator family: GntR/MocR
Regulator locus tag: Phep_3795
Regulog: Cpin_4810 - Sphingobacteria
Regulator type: Transcription factor
Size: 2 genes in 1 operons
Method: comparative genomics reconstruction; positions are relative to the first gene's start codon

Regulated operons:
Operon Phep_3794-Cpin_4810
  Site: ATCTGTACC-(21)-ATCTGTATA at -83 (score 7.5)
  Phep_3794: hypothetical protein
  Cpin_4810 (Phep_3795): Transcriptional regulator, GntR family
